Organism: Salmonella paratyphi A (strain AKU_12601)

Sub-pathway: L-isoleucine from 2-oxobutanoate
Step 2 of 4: Ketol-acid reductoisomerase (NADP(+)), gene ilvC (SSPA3493), UniProt B5BIS2, EC 1.1.1.86
  (2R)-2,3-dihydroxy-3-methylbutanoate + NADP(+) = (2S)-2-acetolactate + NADPH + H(+) [RHEA:22068]
  (2R,3R)-2,3-dihydroxy-3-methylpentanoate + NADP(+) = (S)-2-ethyl-2-hydroxy-3-oxobutanoate + NADPH + H(+) [RHEA:13493]
  Cofactors: Mg(2+)
  Function: Involved in the biosynthesis of branched-chain amino acids (BCAA). Catalyzes an alkyl-migration followed by a ketol-acid reduction of (S)-2-acetolactate (S2AL) to yield (R)-2,3-dihydroxy-isovalerate. In the isomerase reaction, S2AL is rearranged via a Mg-dependent methyl migration to produce 3-hydroxy-3-methyl-2-ketobutyrate (HMKB). In the reductase reaction, this 2-ketoacid undergoes a metal-dependent reduction by NADPH to yield (R)-2,3-dihydroxy-isovalerate.
  Evidence for the pathway: by sequence model
Step 3 of 4: Dihydroxy-acid dehydratase, gene ilvD (SSPA3488), UniProt B5BIR7, EC 4.2.1.9
  (2R)-2,3-dihydroxy-3-methylbutanoate => 3-methyl-2-oxobutanoate + H2O [RHEA:24809]
  (2R,3R)-2,3-dihydroxy-3-methylpentanoate => (S)-3-methyl-2-oxopentanoate + H2O [RHEA:27694]
  Cofactors: [2Fe-2S] cluster, Mg(2+)
  Function: Functions in the biosynthesis of branched-chain amino acids. Catalyzes the dehydration of (2R,3R)-2,3-dihydroxy-3-methylpentanoate (2,3-dihydroxy-3-methylvalerate) into 2-oxo-3-methylpentanoate (2-oxo-3-methylvalerate) and of (2R)-2,3-dihydroxy-3-methylbutanoate (2,3-dihydroxyisovalerate) into 2-oxo-3-methylbutanoate (2-oxoisovalerate), the penultimate precursor to L-isoleucine and L-valine, respectively.
  Evidence for the pathway: by sequence model

Pathway: L-isoleucine biosynthesis (amino-acid biosynthesis) in Salmonella paratyphi A (strain AKU_12601).
